PF-06840003
Mus musculus, Comparative Toxicogenomics Database, MeSH C000625742

PF-06840003 results in increased expression of mRNA:
- Eno1, Gapdh, Gpi1, Hk2, Pgam1, Pgk1, Pkm, Tpi1 (PMID 39172838)

PF-06840003 results in decreased expression of mRNA:
- B2m, Bnip3, Ctsa, Egln1, Mxi1, Pfkfb3 (PMID 39172838)

Interactions in context:
- PF-06840003 inhibits the reaction [[amyloid beta-protein (1-42) binds to MAPT protein] which results in increased expression of ABCC4 mRNA] (PMID 39172838)
- PF-06840003 inhibits the reaction [AHR protein binds to ARNT protein] (PMID 39172838)
- PF-06840003 inhibits the reaction [[amyloid beta-protein (1-42) binds to MAPT protein] promotes the reaction [AHR protein binds to ARNT protein]] (PMID 39172838)
- PF-06840003 inhibits the reaction [[amyloid beta-protein (1-42) binds to MAPT protein] which affects the localization of AHR protein] (PMID 39172838)
- PF-06840003 inhibits the reaction [[amyloid beta-protein (1-42) binds to MAPT protein] which results in increased expression of AHRR mRNA] (PMID 39172838)
- PF-06840003 inhibits the reaction [[amyloid beta-protein (1-42) binds to MAPT protein] which results in decreased expression of ALDOA mRNA] (PMID 39172838)
- PF-06840003 inhibits the reaction [[amyloid beta-protein (1-42) binds to MAPT protein] which results in decreased expression of ANGPTL4 mRNA] (PMID 39172838)
- PF-06840003 inhibits the reaction [[amyloid beta-protein (1-42) binds to MAPT protein] which results in increased expression of APAF1 mRNA] (PMID 39172838)
- [APP protein mutant form co-treated with PSEN1 protein mutant form co-treated with PF-06840003] results in decreased abundance of Glucose (PMID 39172838)
- [APP protein mutant form co-treated with PSEN1 protein mutant form co-treated with PF-06840003] results in decreased abundance of propionylcarnitine (PMID 39172838)
- PF-06840003 inhibits the reaction [[APP protein mutant form co-treated with PSEN1 protein mutant form] results in decreased abundance of Acetylglucosamine] (PMID 39172838)
- PF-06840003 inhibits the reaction [[APP protein mutant form co-treated with PSEN1 protein mutant form] results in decreased abundance of Adenosine Triphosphate] (PMID 39172838)
- PF-06840003 inhibits the reaction [[APP protein mutant form co-treated with PSEN1 protein mutant form] results in decreased abundance of alpha-glycerophosphoric acid] (PMID 39172838)
- PF-06840003 inhibits the reaction [[APP protein mutant form co-treated with PSEN1 protein mutant form] results in decreased abundance of Arginine] (PMID 39172838)
- PF-06840003 inhibits the reaction [[APP protein mutant form co-treated with PSEN1 protein mutant form] results in decreased abundance of Choline] (PMID 39172838)
- PF-06840003 inhibits the reaction [[APP protein mutant form co-treated with PSEN1 protein mutant form] results in decreased abundance of Citric Acid] (PMID 39172838)
- PF-06840003 inhibits the reaction [[APP protein mutant form co-treated with PSEN1 protein mutant form] results in decreased abundance of Cysteine] (PMID 39172838)
- PF-06840003 inhibits the reaction [[APP protein mutant form co-treated with PSEN1 protein mutant form] results in decreased abundance of fructose-1,6-diphosphate] (PMID 39172838)
- PF-06840003 inhibits the reaction [[APP protein mutant form co-treated with PSEN1 protein mutant form] results in decreased abundance of galactosylhydroxylysine] (PMID 39172838)
- PF-06840003 inhibits the reaction [[APP protein mutant form co-treated with PSEN1 protein mutant form] results in decreased abundance of gluconic acid] (PMID 39172838)
- PF-06840003 inhibits the reaction [[APP protein mutant form co-treated with PSEN1 protein mutant form] results in decreased abundance of Glucose-6-Phosphate] (PMID 39172838)
- PF-06840003 inhibits the reaction [[APP protein mutant form co-treated with PSEN1 protein mutant form] results in decreased abundance of Glutamic Acid] (PMID 39172838)
- PF-06840003 inhibits the reaction [[APP protein mutant form co-treated with PSEN1 protein mutant form] results in decreased abundance of Glyceraldehyde 3-Phosphate] (PMID 39172838)
- PF-06840003 inhibits the reaction [[APP protein mutant form co-treated with PSEN1 protein mutant form] results in decreased abundance of Glycine] (PMID 39172838)
- PF-06840003 inhibits the reaction [[APP protein mutant form co-treated with PSEN1 protein mutant form] results in decreased abundance of Histidine] (PMID 39172838)
- PF-06840003 inhibits the reaction [[APP protein mutant form co-treated with PSEN1 protein mutant form] results in decreased abundance of Inosine] (PMID 39172838)
- PF-06840003 inhibits the reaction [[APP protein mutant form co-treated with PSEN1 protein mutant form] results in decreased abundance of Inosine Monophosphate] (PMID 39172838)
- PF-06840003 inhibits the reaction [[APP protein mutant form co-treated with PSEN1 protein mutant form] results in decreased abundance of Linoleic Acid] (PMID 39172838)
- PF-06840003 inhibits the reaction [[APP protein mutant form co-treated with PSEN1 protein mutant form] results in decreased abundance of malic acid] (PMID 39172838)
- PF-06840003 inhibits the reaction [[APP protein mutant form co-treated with PSEN1 protein mutant form] results in decreased abundance of Methionine] (PMID 39172838)
- PF-06840003 inhibits the reaction [[APP protein mutant form co-treated with PSEN1 protein mutant form] results in decreased abundance of Oleic Acid] (PMID 39172838)
- PF-06840003 inhibits the reaction [[APP protein mutant form co-treated with PSEN1 protein mutant form] results in decreased abundance of Ornithine] (PMID 39172838)
- PF-06840003 inhibits the reaction [[APP protein mutant form co-treated with PSEN1 protein mutant form] results in decreased abundance of palmitoleic acid] (PMID 39172838)
- PF-06840003 inhibits the reaction [[APP protein mutant form co-treated with PSEN1 protein mutant form] results in decreased abundance of Pregabalin] (PMID 39172838)
- PF-06840003 inhibits the reaction [[APP protein mutant form co-treated with PSEN1 protein mutant form] results in decreased abundance of Succinic Acid] (PMID 39172838)
- PF-06840003 inhibits the reaction [[APP protein mutant form co-treated with PSEN1 protein mutant form] results in decreased abundance of tetracosapentaenoic acid] (PMID 39172838)
- PF-06840003 inhibits the reaction [[APP protein mutant form co-treated with PSEN1 protein mutant form] results in decreased abundance of Uric Acid] (PMID 39172838)
- PF-06840003 inhibits the reaction [[APP protein mutant form co-treated with PSEN1 protein mutant form] results in increased abundance of Adenosine Diphosphate] (PMID 39172838)
- PF-06840003 inhibits the reaction [[APP protein mutant form co-treated with PSEN1 protein mutant form] results in increased abundance of Kynurenine] (PMID 39172838)
- PF-06840003 inhibits the reaction [[APP protein mutant form co-treated with PSEN1 protein mutant form] results in increased abundance of Valine] (PMID 39172838)
- PF-06840003 inhibits the reaction [[amyloid beta-protein (1-42) binds to MAPT protein] which results in increased expression of AREG mRNA] (PMID 39172838)
- PF-06840003 inhibits the reaction [[amyloid beta-protein (1-42) binds to MAPT protein] which results in decreased expression of B2M mRNA] (PMID 39172838)
- PF-06840003 inhibits the reaction [[amyloid beta-protein (1-42) binds to MAPT protein] which results in decreased expression of BNIP3 mRNA] (PMID 39172838)
- PF-06840003 inhibits the reaction [[amyloid beta-protein (1-42) binds to MAPT protein] which results in decreased expression of BNIP3L mRNA] (PMID 39172838)
- PF-06840003 inhibits the reaction [[amyloid beta-protein (1-42) binds to MAPT protein] which results in decreased expression of CTSA mRNA] (PMID 39172838)
- PF-06840003 inhibits the reaction [[amyloid beta-protein (1-42) binds to MAPT protein] which results in increased expression of CYP17A1 mRNA] (PMID 39172838)
- PF-06840003 inhibits the reaction [[amyloid beta-protein (1-42) binds to MAPT protein] which results in increased expression of CYP1A1 mRNA] (PMID 39172838)
- PF-06840003 inhibits the reaction [[amyloid beta-protein (1-42) binds to MAPT protein] which results in increased expression of CYP1A2 mRNA] (PMID 39172838)
- PF-06840003 inhibits the reaction [[amyloid beta-protein (1-42) binds to MAPT protein] which results in increased expression of CYP1B1 mRNA] (PMID 39172838)
- PF-06840003 inhibits the reaction [[amyloid beta-protein (1-42) binds to MAPT protein] which results in increased expression of CYP2F2 mRNA] (PMID 39172838)
- PF-06840003 inhibits the reaction [[amyloid beta-protein (1-42) binds to MAPT protein] which results in increased expression of CYP2S1 mRNA] (PMID 39172838)
- PF-06840003 inhibits the reaction [[amyloid beta-protein (1-42) binds to MAPT protein] which results in increased expression of CYP3A11 mRNA] (PMID 39172838)
- PF-06840003 inhibits the reaction [[amyloid beta-protein (1-42) binds to MAPT protein] which results in increased expression of CYP51 mRNA] (PMID 39172838)
- PF-06840003 inhibits the reaction [[amyloid beta-protein (1-42) binds to MAPT protein] which results in increased expression of E2F2 mRNA] (PMID 39172838)
- PF-06840003 inhibits the reaction [[amyloid beta-protein (1-42) binds to MAPT protein] which results in decreased expression of EGLN1 mRNA] (PMID 39172838)
- PF-06840003 inhibits the reaction [[amyloid beta-protein (1-42) binds to MAPT protein] which results in decreased expression of ENO1 mRNA] (PMID 39172838)
- PF-06840003 inhibits the reaction [[amyloid beta-protein (1-42) binds to MAPT protein] which results in decreased expression of FOS mRNA] (PMID 39172838)
- PF-06840003 inhibits the reaction [[amyloid beta-protein (1-42) binds to MAPT protein] which results in decreased expression of GAPDH mRNA] (PMID 39172838)
- PF-06840003 inhibits the reaction [[amyloid beta-protein (1-42) binds to MAPT protein] which results in decreased expression of GPI1 mRNA] (PMID 39172838)
- PF-06840003 inhibits the reaction [[amyloid beta-protein (1-42) binds to MAPT protein] which results in increased expression of GSN mRNA] (PMID 39172838)
- PF-06840003 inhibits the reaction [[amyloid beta-protein (1-42) binds to MAPT protein] which results in decreased expression of GYS1 mRNA] (PMID 39172838)
- PF-06840003 inhibits the reaction [[amyloid beta-protein (1-42) binds to MAPT protein] which results in decreased expression of HK2 mRNA] (PMID 39172838)
- PF-06840003 inhibits the reaction [[amyloid beta-protein (1-42) binds to MAPT protein] which results in increased expression of IL6 mRNA] (PMID 39172838)
- PF-06840003 inhibits the reaction [[amyloid beta-protein (1-42) binds to MAPT protein] which results in increased expression of LHB mRNA] (PMID 39172838)
- PF-06840003 inhibits the reaction [[amyloid beta-protein (1-42) binds to MAPT protein] which results in decreased abundance of 3-phosphoglycerate] (PMID 39172838)
- PF-06840003 inhibits the reaction [[amyloid beta-protein (1-42) binds to MAPT protein] which results in decreased abundance of fructose-1,6-diphosphate] (PMID 39172838)
- PF-06840003 inhibits the reaction [[amyloid beta-protein (1-42) binds to MAPT protein] which results in decreased abundance of Glucose-6-Phosphate] (PMID 39172838)
- PF-06840003 inhibits the reaction [[amyloid beta-protein (1-42) binds to MAPT protein] which results in decreased abundance of Glyceraldehyde 3-Phosphate] (PMID 39172838)
- PF-06840003 inhibits the reaction [[amyloid beta-protein (1-42) binds to MAPT protein] which results in decreased abundance of Lactic Acid] (PMID 39172838)
- PF-06840003 inhibits the reaction [[amyloid beta-protein (1-42) binds to MAPT protein] which results in decreased abundance of Phosphoenolpyruvate] (PMID 39172838)
- PF-06840003 inhibits the reaction [[amyloid beta-protein (1-42) binds to MAPT protein] which results in decreased abundance of Pyruvic Acid] (PMID 39172838)
- PF-06840003 inhibits the reaction [[amyloid beta-protein (1-42) binds to MAPT protein] which results in decreased expression of MXI1 mRNA] (PMID 39172838)
- PF-06840003 inhibits the reaction [[amyloid beta-protein (1-42) binds to MAPT protein] which results in decreased expression of PFKFB3 mRNA] (PMID 39172838)
- PF-06840003 inhibits the reaction [[amyloid beta-protein (1-42) binds to MAPT protein] which results in decreased expression of PGAM1 mRNA] (PMID 39172838)
- PF-06840003 inhibits the reaction [[amyloid beta-protein (1-42) binds to MAPT protein] which results in decreased expression of PGK1 mRNA] (PMID 39172838)
- PF-06840003 inhibits the reaction [[amyloid beta-protein (1-42) binds to MAPT protein] which results in decreased expression of PKM mRNA] (PMID 39172838)
- PF-06840003 inhibits the reaction [[amyloid beta-protein (1-42) binds to MAPT protein] which results in decreased expression of TPI1 mRNA] (PMID 39172838)
- PF-06840003 inhibits the reaction [[amyloid beta-protein (1-42) binds to MAPT protein] which results in increased abundance of Glucose] (PMID 39172838)
- PF-06840003 inhibits the reaction [[amyloid beta-protein (1-42) binds to MAPT protein] which results in increased abundance of Kynurenine] (PMID 39172838)
- PF-06840003 inhibits the reaction [[amyloid beta-protein (1-42) binds to MAPT protein] which results in increased expression of NFKB1 mRNA] (PMID 39172838)
- PF-06840003 inhibits the reaction [[amyloid beta-protein (1-42) binds to MAPT protein] which results in increased expression of SLC2A3 mRNA] (PMID 39172838)
- PF-06840003 inhibits the reaction [[amyloid beta-protein (1-42) binds to MAPT protein] which results in increased expression of TIPARP mRNA] (PMID 39172838)
- PF-06840003 inhibits the reaction [[amyloid beta-protein (1-42) binds to MAPT protein] which results in increased expression of UGT1A6A mRNA] (PMID 39172838)
- PF-06840003 inhibits the reaction [[amyloid beta-protein (1-42) binds to MAPT protein] which results in increased expression of VAV3 mRNA] (PMID 39172838)

Effects on cell and tissue processes:
- [amyloid beta-protein (1-42) binds to MAPT protein] inhibits the reaction [PF-06840003 results in increased cellular respiration], in Astrocytes, Cells, Cultured (PMID 39172838)
- PF-06840003 results in increased cellular respiration, in Astrocytes, Cells, Cultured (PMID 39172838)
- PF-06840003 affects kynurenine metabolic process, in Hippocampus (PMID 39172838)
- [PF-06840003 affects kynurenine metabolic process] which results in decreased abundance of Kynurenine, in Hippocampus (PMID 39172838)
- PF-06840003 inhibits the reaction [[[amyloid beta-protein (1-42) binds to amyloid beta-protein (1-42)] which affects kynurenine metabolic process] which results in increased abundance of Kynurenine], in Astrocytes, Cells, Cultured (PMID 39172838)
- PF-06840003 inhibits the reaction [[[APP protein mutant form co-treated with PSEN1 protein mutant form] affects kynurenine metabolic process] which results in increased abundance of Kynurenine], in Hippocampus (PMID 39172838)
- PF-06840003 inhibits the reaction [[[MAPT protein binds to MAPT protein] which affects kynurenine metabolic process] which results in increased abundance of Kynurenine], in Astrocytes, Cells, Cultured (PMID 39172838)
- PF-06840003 affects lactate metabolic process, in Hippocampus (PMID 39172838)
- [PF-06840003 affects lactate metabolic process] which results in increased abundance of Lactic Acid, in Hippocampus (PMID 39172838)
- PF-06840003 inhibits the reaction [[[APP protein mutant form co-treated with PSEN1 protein mutant form] affects lactate metabolic process] which results in decreased abundance of Lactic Acid], in Hippocampus (PMID 39172838)
- AR C155858 inhibits the reaction [PF-06840003 inhibits the reaction [[APP protein mutant form co-treated with PSEN1 protein mutant form] results in decreased long-term synaptic potentiation]], in CA1 Region, Hippocampal (PMID 39172838)
- PF-06840003 inhibits the reaction [[APP protein mutant form co-treated with PSEN1 protein mutant form] results in decreased long-term synaptic potentiation], in CA1 Region, Hippocampal (PMID 39172838)
- PF-06840003 inhibits the reaction [[APP protein mutant form co-treated with PSEN1 protein mutant form] affects memory] (PMID 39172838)
- PF-06840003 inhibits the reaction [[[APP protein mutant form co-treated with PSEN1 protein mutant form] affects memory] which results in decreased response to environmental enrichment] (PMID 39172838)
- PF-06840003 inhibits the reaction [[APP protein mutant form co-treated with PSEN1 protein mutant form] results in decreased response to environmental enrichment] (PMID 39172838)
- PF-06840003 inhibits the reaction [[[amyloid beta-protein (1-42) binds to amyloid beta-protein (1-42)] which affects tryptophan metabolic process] which results in decreased abundance of Tryptophan], in Astrocytes, Cells, Cultured (PMID 39172838)
